USP3 (ubiquitin specific peptidase 3)
Homo sapiens, CollecTRI2

Regulator class: candidate transcription cofactor
Content: signed links from curated resources and from text mining of abstracts (ExTRI2); counts in brackets are statements of an increase or a decrease

Activated targets (9):
- APOBEC3G (apolipoprotein B mRNA editing enzyme catalytic subunit 3G): ExTRI2 (3 up, 0 down); PMID 36574218
- CDC25A (cell division cycle 25A): ExTRI2; PMID 32415280
- CTNNB1 (catenin beta 1): ExTRI2 (2 up, 0 down); PMID 37921189
- PKLR (pyruvate kinase L/R): ExTRI2 (2 up, 0 down); PMID 36792297, 36180571
- POU5F1 (POU class 5 homeobox 1): ExTRI2; PMID 34070420
- SIRT3 (sirtuin 3): ExTRI2 (2 up, 0 down); PMID 37348684, 34847835
- SNAI1 (snail family transcriptional repressor 1): ExTRI2; PMID 31266817
- TP53 (tumor protein p53): ExTRI2; PMID 28807825
- WDTC1 (WD and tetratricopeptide repeats 1): ExTRI2; PMID 37980532

Repressed targets (5):
- TP53BP1 (tumor protein p53 binding protein 1): ExTRI2; PMID 24196443
- BRCA1 (BRCA1 DNA repair associated): ExTRI2; PMID 24196443
- H2AX (H2A.X variant histone): ExTRI2; PMID 24196443
- RASGRP3 (RAS guanyl releasing protein 3): ExTRI2; PMID 37013584
- RIGI (RNA sensor RIG-I): ExTRI2 (1 up, 1 down); PMID 36654136, 24366338

Targets with no sign in the literature, given a positive sign by the database's default rules (5):
- CHEK1 (checkpoint kinase 1): ExTRI2; PMID 29735693
- COL6A5 (collagen type VI alpha 5 chain): ExTRI2; PMID 34930901
- COL9A3 (collagen type IX alpha 3 chain): ExTRI2; PMID 34930901
- RBM4 (RNA binding motif protein 4): ExTRI2; PMID 32271432
- SMAD4 (SMAD family member 4): ExTRI2; PMID 28655924
